HHAT: innate immunity interactions
Curated in InnateDB. Organism: Homo sapiens.

AR physically interacts with HHAT (physical interaction; HHAT as Transcription factor). coimmunoprecipitation, epithelial cell, prostate cancer cell line, PMID 17011549